Organism: Homo sapiens
Source: CollecTRI2
Regulator class: DNA-binding transcription factor
Content: signed links from curated resources and from text mining of abstracts (ExTRI2); counts in brackets are statements of an increase or a decrease

Activated targets (148):
- ORAI2 (ORAI calcium release-activated calcium modulator 2): ExTRI2; PMID 28446591
- HRH1 (histamine receptor H1): ExTRI2; PMID 30175778
- TP53 (tumor protein p53): ExTRI2; PMID 19381288
- CCNG2 (cyclin G2): ExTRI2; PMID 21423799
- IL20 (interleukin 20): ExTRI2; PMID 35681232
- STIM1 (stromal interaction molecule 1): ExTRI2 (2 up, 0 down); PMID 28446591, 33804889
- CCL2 (C-C motif chemokine ligand 2): ExTRI2, TRRUST, CytReg (15 up, 1 down); PMID 22619484, 31883300, 23233732, 27486749, 34537377, 27875309, 28192374, 25172826 and 3 more
- PLN (phospholamban): ExTRI2; PMID 21057045
- ORAI1 (ORAI calcium release-activated calcium modulator 1): ExTRI2 (3 up, 0 down); PMID 28446591, 33804889
- SLC14A1 (solute carrier family 14 member 1 (Kidd blood group)): ExTRI2, GEREDB (3 up, 0 down); PMID 16926446, 31067085
- AKT2 (AKT serine/threonine kinase 2): ExTRI2; PMID 28576488
- REL (REL proto-oncogene, NF-kB subunit): GEREDB; PMID 15226152, 17875422
- NOS3 (nitric oxide synthase 3): ExTRI2 (2 up, 0 down); PMID 23722907, 24852687
- SLC8A1 (solute carrier family 8 member A1): ExTRI2; PMID 21057045
- MYH1 (myosin heavy chain 1): ExTRI2; PMID 26589960
- VWF (von Willebrand factor): ExTRI2; PMID 24733925
- AKR1B1 (aldo-keto reductase family 1 member B): ExTRI2 (17 up, 1 down); PMID 27322952, 10733904, 24631337, 26912969, 18502201, 30707979, 16644704, 22768306 and 18 more
- CCL20 (C-C motif chemokine ligand 20): ExTRI2; PMID 30767875
- HSPA2 (heat shock protein family A (Hsp70) member 2): ExTRI2, GEREDB (3 up, 0 down); PMID 12138186, 21418859
- FABP3 (fatty acid binding protein 3): ExTRI2; PMID 34383982
- CXCL2 (C-X-C motif chemokine ligand 2): ExTRI2; PMID 28842479
- GRPR (gastrin releasing peptide receptor): ExTRI2; PMID 33921209
- LEP (leptin): ExTRI2 (2 up, 0 down); PMID 27746739
- RNF123 (ring finger protein 123): ExTRI2; PMID 30413537
- MIR23A (microRNA 23a): ExTRI2; PMID 24336651
- VEGFA (vascular endothelial growth factor A): ExTRI2 (5 up, 0 down); PMID 27446373, 25878490, 28031693
- SLC5A3 (solute carrier family 5 member 3): ExTRI2 (7 up, 1 down); PMID 10666027, 21982764, 23094203, 12824075, 27322952, 12538727, 11675398, 37324953 and 6 more
- CXCL3 (C-X-C motif chemokine ligand 3): ExTRI2; PMID 28842479
- CIITA (class II major histocompatibility complex transactivator): ExTRI2 (2 up, 0 down); PMID 30327417
- NFIL3 (nuclear factor, interleukin 3 regulated): ExTRI2; PMID 11262393
- KCNJ1 (potassium inwardly rectifying channel subfamily J member 1): ExTRI2; PMID 17003571
- CASQ2 (calsequestrin 2): ExTRI2; PMID 28886186
- FGF23 (fibroblast growth factor 23): ExTRI2; PMID 28761977, 37992803
- AQP1 (aquaporin 1 (Colton blood group)): ExTRI2, GEREDB (8 up, 0 down); PMID 20639513, 31067085, 30516425
- RB1 (RB transcriptional corepressor 1): ExTRI2; PMID 16081870
- EPHB1 (EPH receptor B1): ExTRI2; PMID 29793414
- VEGFC (vascular endothelial growth factor C): ExTRI2 (3 up, 0 down); PMID 19412173, 25311085, 23722907
- ATP2A2 (ATPase sarcoplasmic/endoplasmic reticulum Ca2+ transporting 2): ExTRI2 (5 up, 0 down); PMID 16236312, 21057045, 18528823, 12829175
- CCNA2 (cyclin A2): ExTRI2 (2 up, 0 down); PMID 18667424
- TRPC3 (transient receptor potential cation channel subfamily C member 3): ExTRI2; PMID 26952156
- POU4F2 (POU class 4 homeobox 2): ExTRI2; PMID 31413277
- CACNA1C (calcium voltage-gated channel subunit alpha1 C): ExTRI2 (8 up, 0 down); PMID 27368804, 27516102, 33069962
- WNT3 (Wnt family member 3): ExTRI2; PMID 22935419
- CXCL1 (C-X-C motif chemokine ligand 1): ExTRI2; PMID 28842479
- SLC6A12 (solute carrier family 6 member 12): ExTRI2, GEREDB (6 up, 0 down); PMID 12824075, 18056707, 24990897, 24795654, 10666027, 24771694, 15173573
- WNT3A (Wnt family member 3A): ExTRI2; PMID 22935419
- SOX2 (SRY-box transcription factor 2): ExTRI2; PMID 32739873
- RETNLB (resistin like beta): ExTRI2; PMID 29150563
- ABCA1 (ATP binding cassette subfamily A member 1): ExTRI2; PMID 34383982
- AREG (amphiregulin): ExTRI2; PMID 26381405
- VCAM1 (vascular cell adhesion molecule 1): ExTRI2; PMID 24844145
- MUC2 (mucin 2, oligomeric mucus/gel-forming): ExTRI2; PMID 25057011
- CCR2 (C-C motif chemokine receptor 2): ExTRI2; PMID 29793414
- PAX2 (paired box 2): ExTRI2; PMID 30216339
- AQP2 (aquaporin 2): ExTRI2, GEREDB (17 up, 2 down); PMID 18703515, 16641150, 18335805, 17202415, 36197017, 19138132, 19244407, 17166937 and 12 more
- AVP (arginine vasopressin): ExTRI2 (3 up, 0 down); PMID 33796071
- CD24 (CD24 molecule): ExTRI2; PMID 21037089
- HSPA4 (heat shock protein family A (Hsp70) member 4): ExTRI2, NTNU Curated (12 up, 0 down); PMID 22322648, 12138186, 24398013, 12538727, 26441681, 16772300, 21178107, 16790089
- GCG (glucagon): ExTRI2 (2 up, 0 down); PMID 33921209
- CYP2E1 (cytochrome P450 family 2 subfamily E member 1): ExTRI2 (2 up, 0 down); PMID 17440116
- DDC (dopa decarboxylase): ExTRI2 (2 up, 0 down); PMID 32165301
- GADD45A (growth arrest and DNA damage inducible alpha): ExTRI2; PMID 19381288
- ITPR1 (inositol 1,4,5-trisphosphate receptor type 1): ExTRI2; PMID 24097979
- KCND2 (potassium voltage-gated channel subfamily D member 2): ExTRI2; PMID 32554946, 17060317
- TNC (tenascin C): ExTRI2; PMID 24614757
- CREB1 (cAMP responsive element binding protein 1): ExTRI2; PMID 31671521
- HMGB1 (high mobility group box 1): ExTRI2 (2 up, 0 down); PMID 28798347
- S100A4 (S100 calcium binding protein A4): ExTRI2, HTRI, SIGNOR, GEREDB, DoRothEA_A (12 up, 0 down); PMID 21289293, 22266867, 19011242, 25311085, 25152734, 30045762, 30391802
- EREG (epiregulin): ExTRI2; PMID 26381405
- UBE3A (ubiquitin protein ligase E3A): ExTRI2; PMID 30648591
- DKK1 (dickkopf Wnt signaling pathway inhibitor 1): ExTRI2; PMID 22935419
- PGF (placental growth factor): ExTRI2 (2 up, 0 down); PMID 27230578
- STIM2 (stromal interaction molecule 2): ExTRI2; PMID 28446591
- SLC2A1 (solute carrier family 2 member 1): ExTRI2; PMID 37420030
- CDK2 (cyclin dependent kinase 2): ExTRI2; PMID 18667424
- ARG1 (arginase 1): ExTRI2; PMID 29150563
- RGS1 (regulator of G protein signaling 1): ExTRI2; PMID 36151473
- SLC26A6 (solute carrier family 26 member 6): ExTRI2; PMID 36430885
- GHRH (growth hormone releasing hormone): ExTRI2 (6 up, 0 down); PMID 15319455
- KDM4B (lysine demethylase 4B): ExTRI2 (2 up, 0 down); PMID 32684087
- ALPI (alkaline phosphatase, intestinal): ExTRI2; PMID 23764852
- CYP3A4 (cytochrome P450 family 3 subfamily A member 4): ExTRI2; PMID 20374039
- F3 (coagulation factor III, tissue factor): ExTRI2; PMID 29794013
- SLC14A2 (solute carrier family 14 member 2): ExTRI2, GEREDB (2 up, 0 down); PMID 10995747, 24459497, 22492943
- MAPK14 (mitogen-activated protein kinase 14): ExTRI2; PMID 29793414
- B3GAT3 (beta-1,3-glucuronyltransferase 3): ExTRI2, GEREDB; PMID 19147493
- ACTBL2 (actin beta like 2): ExTRI2 (2 up, 0 down); PMID 25520667, 34631538
- EDN1 (endothelin 1): ExTRI2 (4 up, 0 down); PMID 26546722, 30623723, 20647310, 29847776
- PGK1 (phosphoglycerate kinase 1): ExTRI2 (2 up, 0 down); PMID 31827081, 37420030
- SLC6A6 (solute carrier family 6 member 6): ExTRI2 (8 up, 0 down); PMID 27322952, 26673669, 21982764, 17153592, 15142033, 22383044, 16772300, 32165301 and 2 more
- RNF183 (ring finger protein 183): ExTRI2 (7 up, 0 down); PMID 30413537, 31053298, 31732153
- HSPA1B (heat shock protein family A (Hsp70) member 1B): ExTRI2 (9 up, 0 down); PMID 21765887, 19116445, 22322648, 15226152, 12138186, 16734761
- TRIB3 (tribbles pseudokinase 3): ExTRI2; PMID 21135135
- MUC5AC (mucin 5AC, oligomeric mucus/gel-forming): ExTRI2 (2 up, 0 down); PMID 21418859
- IL2 (interleukin 2): ExTRI2 (5 up, 3 down); PMID 27479742, 10656183, 7671328, 7608202, 9840735, 7961754, 20674738, 9316634 and 2 more
- PCNA (proliferating cell nuclear antigen): ExTRI2; PMID 19381288, 31376680
- BAX (BCL2 associated X, apoptosis regulator): ExTRI2; PMID 24631337
- ATP2A3 (ATPase sarcoplasmic/endoplasmic reticulum Ca2+ transporting 3): ExTRI2; PMID 21765887
- WWP2 (WW domain containing E3 ubiquitin protein ligase 2): ExTRI2; PMID 24257415
- DPAGT1 (dolichyl-phosphate N-acetylglucosaminephosphotransferase 1): ExTRI2; PMID 36775462
- TRPC6 (transient receptor potential cation channel subfamily C member 6): ExTRI2 (5 up, 1 down); PMID 21839714, 28729555, 36865750, 17533154
- PNPLA6 (patatin like domain 6, lysophospholipase): ExTRI2, GEREDB (3 up, 0 down); PMID 17015841
- S100A1 (S100 calcium binding protein A1): ExTRI2; PMID 25152734
- IL9 (interleukin 9): ExTRI2 (4 up, 0 down); PMID 33148904, 30175778, 34647283
- PROCR (protein C receptor): ExTRI2 (3 up, 0 down); PMID 21903947
- SPP1 (secreted phosphoprotein 1): ExTRI2; PMID 28478803, 32214785
- KCNK18 (potassium two pore domain channel subfamily K member 18): ExTRI2; PMID 30327410
- BCL2 (BCL2 apoptosis regulator): ExTRI2 (2 up, 1 down); PMID 24043824, 28485155, 34208226, 15117818, 33398376
- AQP5 (aquaporin 5): ExTRI2 (5 up, 0 down); PMID 33544297, 26299924, 25878490
- FASLG (Fas ligand): ExTRI2 (8 up, 0 down); PMID 18547442, 14734708, 16011255, 33291797, 15799720, 15644446
- SOD1 (superoxide dismutase 1): ExTRI2; PMID 34383982
- SLC1A2 (solute carrier family 1 member 2): ExTRI2; PMID 19828810
- SELP (selectin P): ExTRI2; PMID 24844145
- SIRT1 (sirtuin 1): ExTRI2; PMID 27838821
- ACAN (aggrecan): ExTRI2, GEREDB; PMID 17371162, 25172826
- ISYNA1 (inositol-3-phosphate synthase 1): ExTRI2; PMID 35353360
- PLIN2 (perilipin 2): ExTRI2; PMID 34383982
- FGF2 (fibroblast growth factor 2): ExTRI2 (2 up, 0 down); PMID 26800359
- CDKN1A (cyclin dependent kinase inhibitor 1A): ExTRI2; PMID 19381288
- MMP1 (matrix metallopeptidase 1): ExTRI2; PMID 26381405
- IL6 (interleukin 6): ExTRI2, CytReg (5 up, 4 down); PMID 25044064, 32888231, 34031145, 11040041, 23867654, 26629045, 27875309
- MIR140 (microRNA 140): ExTRI2; PMID 24257415
- GPR162 (G protein-coupled receptor 162): ExTRI2; PMID 19381288
- PTGS2 (prostaglandin-endoperoxide synthase 2): ExTRI2 (11 up, 1 down); PMID 29700115, 32888231, 24298017, 11423565, 29129208, 22662209, 31341381, 35353360
- PRKCD (protein kinase C delta): ExTRI2 (2 up, 0 down); PMID 24631337
- SOX9 (SRY-box transcription factor 9): ExTRI2; PMID 23219947, 25644113, 25172826
- HSPA1A (heat shock protein family A (Hsp70) member 1A): ExTRI2, GEREDB (2 up, 0 down); PMID 15226152, 22497815
- IL4 (interleukin 4): ExTRI2 (2 up, 0 down); PMID 17277164, 30890073
- NLRP3 (NLR family pyrin domain containing 3): ExTRI2 (2 up, 0 down); PMID 31429763, 27788256
- BCL2L1 (BCL2 like 1): ExTRI2; PMID 34208226
- TNF (tumor necrosis factor): ExTRI2, HTRI, TRRUST, CytReg, DoRothEA_A (15 up, 2 down); PMID 11485737, 16027109, 16458016, 32888231, 34031145, 23269645, 19369291, 18436816 and 5 more
- POMC (proopiomelanocortin): ExTRI2 (2 up, 0 down); PMID 31281956
- RYR1 (ryanodine receptor 1): ExTRI2; PMID 21765887
- SLC22A17 (solute carrier family 22 member 17): ExTRI2 (2 up, 0 down); PMID 31671521
- SERPINE1 (serpin family E member 1): ExTRI2 (6 up, 0 down); PMID 33410782, 23825664
- NFATC1 (nuclear factor of activated T cells 1): ExTRI2; PMID 21940634
- IL23R (interleukin 23 receptor): ExTRI2; PMID 27479742, 37716986
- IL12B (interleukin 12B): ExTRI2; PMID 29150563
- CLCNKA (chloride voltage-gated channel Ka): ExTRI2; PMID 22610191
- SGK1 (serum/glucocorticoid regulated kinase 1): ExTRI2 (2 up, 0 down); PMID 28787716, 28446591, 19436108, 28165470
- NOS2 (nitric oxide synthase 2): ExTRI2 (9 up, 0 down); PMID 34031145, 31067085, 29220410, 25675838, 27875309
- AKT1 (AKT serine/threonine kinase 1): ExTRI2; PMID 33939247
- MGMT (O-6-methylguanine-DNA methyltransferase): ExTRI2; PMID 37429858
- EGR2 (early growth response 2): ExTRI2 (3 up, 0 down); PMID 23073893
- ENPP2 (ectonucleotide pyrophosphatase/phosphodiesterase 2): ExTRI2, NTNU Curated (2 up, 0 down); PMID 15897878
- PPARD (peroxisome proliferator activated receptor delta): ExTRI2; PMID 34383982
- CXCL8 (C-X-C motif chemokine ligand 8): ExTRI2; PMID 30767875
- FOS (Fos proto-oncogene, AP-1 transcription factor subunit): ExTRI2; PMID 30310263

Repressed targets (42):
- NR4A1 (nuclear receptor subfamily 4 group A member 1): ExTRI2; PMID 29129208
- MMP3 (matrix metallopeptidase 3): ExTRI2 (0 up, 2 down); PMID 34956208
- ADRB3 (adrenoceptor beta 3): ExTRI2; PMID 31387996
- NGF (nerve growth factor): ExTRI2 (4 up, 3 down); PMID 21912224, 19150448, 21889978
- CLDN1 (claudin 1): ExTRI2; PMID 28485155
- KCNE2 (potassium voltage-gated channel subfamily E regulatory subunit 2): ExTRI2; PMID 28611128
- TNFSF11 (TNF superfamily member 11): ExTRI2 (1 up, 1 down); PMID 31801906, 20631890, 25749876
- ATP6AP2 (ATPase H+ transporting accessory protein 2): ExTRI2; PMID 24990896
- AIF1 (allograft inflammatory factor 1): ExTRI2 (2 up, 1 down); PMID 22116621
- PENK (proenkephalin): ExTRI2; PMID 30271888
- CTH (cystathionine gamma-lyase): ExTRI2 (2 up, 1 down); PMID 28130342, 37364904
- KLK7 (kallikrein related peptidase 7): ExTRI2 (0 up, 2 down); PMID 34956208
- FABP4 (fatty acid binding protein 4): ExTRI2; PMID 27847442
- DDIT4 (DNA damage inducible transcript 4): ExTRI2 (2 up, 1 down); PMID 25057011
- SLC12A2 (solute carrier family 12 member 2): ExTRI2 (0 up, 2 down); PMID 31921851
- HIF1A (hypoxia inducible factor 1 subunit alpha): ExTRI2; PMID 22768306
- IL17A (interleukin 17A): ExTRI2; PMID 32484796, 37716986, 27479742
- LCN2 (lipocalin 2): ExTRI2, SIGNOR (6 up, 2 down); PMID 22266867, 34844610, 24379188, 31671521, 36433977
- IFNB1 (interferon beta 1): ExTRI2; PMID 31816635
- RUNX2 (RUNX family transcription factor 2): ExTRI2 (0 up, 2 down); PMID 25644113, 20631890
- IL10 (interleukin 10): ExTRI2, CytReg (1 up, 4 down); PMID 25044064, 27160066
- AQP4 (aquaporin 4): ExTRI2, NTNU Curated (3 up, 1 down); PMID 23180003, 38195869, 23172129, 30763576
- NTF3 (neurotrophin 3): ExTRI2; PMID 28965835
- TOX (thymocyte selection associated high mobility group box): ExTRI2; PMID 37709986
- DARS2 (aspartyl-tRNA synthetase 2, mitochondrial): ExTRI2 (1 up, 1 down); PMID 29052520
- CCN2 (cellular communication network factor 2): ExTRI2 (0 up, 2 down); PMID 30965128
- HAVCR1 (hepatitis A virus cellular receptor 1): ExTRI2; PMID 36433977
- BDNF (brain derived neurotrophic factor): ExTRI2 (1 up, 1 down); PMID 21943104, 12954875, 28965835
- FN1 (fibronectin 1): ExTRI2 (4 up, 1 down); PMID 23389455, 28485155
- ALPL (alkaline phosphatase, biomineralization associated): ExTRI2; PMID 25644113
- HMOX1 (heme oxygenase 1): ExTRI2 (1 up, 2 down); PMID 31057560, 34844610
- IL1B (interleukin 1 beta): ExTRI2 (2 up, 1 down); PMID 31429763, 18436816, 28915567
- IFNG (interferon gamma): ExTRI2 (1 up, 3 down); PMID 27479742, 20674738, 29345057
- MTOR (mechanistic target of rapamycin kinase): ExTRI2 (0 up, 2 down); PMID 33806698
- PPARG (peroxisome proliferator activated receptor gamma): ExTRI2; PMID 27847442
- VAMP1 (vesicle associated membrane protein 1): ExTRI2; PMID 24667359
- G0S2 (G0/G1 switch 2): ExTRI2 (0 up, 2 down); PMID 33061827
- CALM3 (calmodulin 3): ExTRI2; PMID 28153703
- MYH7 (myosin heavy chain 7): ExTRI2; PMID 15247427
- VAMP2 (vesicle associated membrane protein 2): ExTRI2; PMID 24667359
- CALM2 (calmodulin 2): ExTRI2 (0 up, 2 down); PMID 28153703
- CCNL2 (cyclin L2): ExTRI2 (1 up, 1 down); PMID 19381288

Targets with no sign in the literature, given a positive sign by the database's default rules (37):
- ACHE (acetylcholinesterase (Yt blood group)): ExTRI2; PMID 15312161
- AQP3 (aquaporin 3 (Gill blood group)): ExTRI2; PMID 19996160
- ASPN (asporin): ExTRI2; PMID 21209002
- BGLAP (bone gamma-carboxyglutamate protein): ExTRI2; PMID 28478803
- BSND (barttin CLCNK type accessory subunit beta): ExTRI2; PMID 22610191
- CD207 (CD207 molecule): ExTRI2; PMID 24676666
- CDKN2A (cyclin dependent kinase inhibitor 2A): HTRI; PMID 19340300
- COL2A1 (collagen type II alpha 1 chain): GEREDB; PMID 20492652
- CYP3A7 (cytochrome P450 family 3 subfamily A member 7): ExTRI2, TRRUST; PMID 17600221
- EGFL7 (EGF like domain multiple 7): ExTRI2; PMID 28983240
- FBLN5 (fibulin 5): ExTRI2; PMID 28539593
- FOXP3 (forkhead box P3): ExTRI2; PMID 32484796
- GAP43 (growth associated protein 43): ExTRI2; PMID 19443652
- GLI1 (GLI family zinc finger 1): ExTRI2; PMID 31301300
- HSPA4L (heat shock protein family A (Hsp70) member 4 like): ExTRI2; PMID 15018608
- ICAM1 (intercellular adhesion molecule 1): ExTRI2; PMID 24844145
- IL5 (interleukin 5): ExTRI2; PMID 17687519
- IRS2 (insulin receptor substrate 2): ExTRI2; PMID 21940781
- LTB (lymphotoxin beta): ExTRI2, TRRUST, GEREDB; PMID 11485737
- NPPA (natriuretic peptide A): ExTRI2; PMID 29977226
- NPPB (natriuretic peptide B): ExTRI2; PMID 15911064, 29977226
- NR3C2 (nuclear receptor subfamily 3 group C member 2): ExTRI2; PMID 19846540
- NUP88 (nucleoporin 88): ExTRI2; PMID 18606815
- PLAUR (plasminogen activator, urokinase receptor): ExTRI2; PMID 23015147
- PPP3CA (protein phosphatase 3 catalytic subunit alpha): ExTRI2; PMID 17164296
- PTCH1 (patched 1): ExTRI2; PMID 31301300
- RANBP3L (RAN binding protein 3 like): ExTRI2; PMID 34233711
- RCAN1 (regulator of calcineurin 1): ExTRI2; PMID 29977226
- SCTR (secretin receptor): ExTRI2; PMID 27080132
- SELE (selectin E): ExTRI2; PMID 24844145
- SLC1A1 (solute carrier family 1 member 1): ExTRI2; PMID 36344769
- SLC38A2 (solute carrier family 38 member 2): ExTRI2; PMID 12421923
- SLC4A10 (solute carrier family 4 member 10): ExTRI2; PMID 28360221
- SMO (smoothened, frizzled class receptor): ExTRI2; PMID 31301300
- TERT (telomerase reverse transcriptase): ExTRI2, GEREDB; PMID 20937271
- TNFRSF11B (TNF receptor superfamily member 11b): ExTRI2; PMID 31801906
- VIM (vimentin): ExTRI2; PMID 19681821

Regulator: NFAT5 (nuclear factor of activated T cells 5)
